Automatic matches of the figure's words to Homo sapiens gene names (unchecked): CNTF, OSM, LIF, LBP, CD14

Caption: gp130 cytokine family pathways on anterior pituitary cells. Following immune (e.g., LPS) or hormonal (e.g., PACAP) stimulation, systemic or anterior pituitary gp130 cytokines, expressed by FS cells among others, induce the stimulation of ACTH (detailed in the scheme) in the pituitary. In this pathway, which is distinct from another mechanism activated by CRH or IL-1, POMC expression and ACTH secretion are stimulated through STAT3, providing a new powerful mechanism for regulation of corticotroph function.
Paper: gp130 cytokine signaling in the pituitary gland: a paradigm for cytokine–neuro-endocrine pathways. Eduardo Arzt. J Clin Invest. 2001 Dec 15;108(12):1729-1733. PMC209477, F2
Pathway figure: gp130 cytokine family pathways on anterior pituitary cells
